Biological role of MALAT1 in cyclin D1, miR-363-3p and Mcl1 gene regulations
PMC6592994

Possible Homo sapiens genes, matched automatically to the figure's text: MCL1, CTNNB1, MALAT1, CCND1, APC
